Orally Administered Berberine Modulates Hepatic Lipid Metabolism by Altering Microbial Bile Acid Metabolism and the Intestinal FXR Signaling Pathway
Orally Administered Berberine Modulates Hepatic Lipid Metabolism by Altering Microbial Bile Acid Metabolism and the Intestinal FXR Signaling Pathway. Runbin Sun, et al. Mol Pharmacol. 2017 Feb;91(2):110-122. PMC5267522, GA1

Text mining of the figure suggests these Mus musculus genes: fa, Cd36, Pt, ba, Fgf15
